Operon: yiaG
Organism: Escherichia coli K-12 MG1655
Source: RegulonDB 14.5
Location: 3719478-3719768, forward strand
Promoter sequences: the transcription start is the capital letter

Genes in order:
1. yiaG (b3555): putative DNA-binding transcriptional regulator YiaG

Transcription units:
- yiaG, from promoter yiaGp (sigma38), start -47 from yiaG, sequence agccagagcatgccctgacttcaccccgctgtgtctgcttttcccgactattcttaatgaGcttcgatgcaattcacgatc; activated by ppGpp; repressed by Rob. Unrated evidence.
